Automatic matches of the figure's words to Homo sapiens gene names (unchecked): TP53, AHR, STAT3, NEDD4L, BAX, AKT1, GPX4, TNF, SLC5A1, MTOR, VDAC1

Caption: Potential molecular targets of resveratrol in signaling pathways for anti‐cancer effects. Resveratrol targets several molecules included aryl hydrocarbon receptor (AhR), nuclear factor erythroid 2‐related factor 2 (Nrf2), cyclooxygenase (COX), silent information regulator 1 (SIRT1), activator protein‐1 (AP‐1), nuclear factor kappa B (NF‐κB), adenosine monophosphate‐activated protein kinase (AMPK), tumor protein p53 (TP53), estrogen receptor (ER), solute carrier family 7 member 11 (SLC7a11), glutathione peroxidase 4 (GPX4), NADPH oxidase, quinone oxidoreductase 1 (NQO1), heme oxygenase 1 (HO‐1), phosphoinositide 3‐kinase (PI3K)/AKT, mammalian target of rapamycin (mTOR), voltage‐dependent anion channel 1 (VDAC1), NLR family pyrin domain containing 3 (NLRP3), STAT3, transcription factor EB (TFEB), tumor necrosis factor α (TNFα), interleukin 1 beta (IL‐1β), IL‐6, and COX1/2. These targets play a crucial role in the anti‐inflammatory, antioxidative, neural protection, mitochondrial function, cell death, and analgesic effects of resveratrol. →: Promotion; ⊥: Inhibition. Filled arrow; increasing; white arrow; decreasing
Paper: Therapeutic Potential of Resveratrol in Cancer and Neurodegenerative Disorders: A Current Review. Kenly Wuputra, et al. Biofactors. 2026 Jan 26;52(1). PMC12835470, F4
Pathway figure: Molecular targets of resveratrol in signaling pathways for anti‐cancer effects
